N-monomethylethanolamine (cpd24581) in ModelSEED biochemistry

formula C3H10NO, charge 1, mass 75.0; SMILES C[NH2+]CCO; InChIKey OPKOKAMJFNKNAS-UHFFFAOYSA-O

MetaCyc CPD-5601

Formed in:
- S-Adenosyl-L-methionine + Aminoethanol <=> S-Adenosyl-homocysteine + H+ + N-monomethylethanolamine (rxn24111, EC 2.1.1.-)
- S-Adenosyl-homocysteine + H+ + N-dimethylethanolamine => S-Adenosyl-L-methionine + N-monomethylethanolamine (rxn24112, EC 2.1.1.-)